tetrahydrobiopterin biosynthesis I

Organism: Mus musculus
Source: MouseCyc (gene list; steps from MetaCyc)

Identifier: PWY-5663
Pathway class: Tetrahydropterin Biosynthesis
Expected taxonomic range: Alveolata; Euglenozoa; Bacteroidetes/Chlorobi group; Metazoa; Fungi; Cyanobacteriota
References: PMID 11592814, 9468332, 10333495, 11113566, 7899493, 1680529, 8128228, 2762302, 10727395, 21852350, 12003348

Summary (from the reference record of this pathway):
General Background

Tetrahydrobiopterin is a cofactor of several enzymes, including the aromatic amino acid hydroxylases tryptophan 5-hydroxylase 1, tyrosine 3-monooxygenase, and phenylalanine hydroxylase (which are essential for the formation of the neurotransmitters dopamine, (R)-noradrenaline, (R)-adrenaline and serotonin - see catecholamine biosynthesis), all three nitric-oxide synthases (NOS) eNOS, nNOS, and iNOS (see citrulline-nitric oxide cycle), and the enzyme glyceryl-ether monooxygenase.

In addition, tetrahydrobiopterin has been proposed to be involved in proliferation of murine erythrocyte cells [PMID 2762302], promotion of neurotransmitter release in the brain [PMID 1680529] and regulation of human melanogenesis [PMID 8128228]. Deffciency causes severe neurological disorders characterized by hyperphenylalaninaemia and monoamine neurotransmitter deffciency, and is also implicated in Parkinson's disease, Alzheimer's disease and depression ([PMID 11592814, 10727395].

Tetrahydrobiopterin is present in probably every cell or tissue of higher animals [PMID 10727395]. On the other hand, most bacteria, fungi and plants do not synthesize tetrahydrobiopterin. However, tetrahydrobiopterin was found in glycosylated forms in some groups of bacteria including cyanobacteria [PMID 11113566] and the anaerobic photosynthetic Chlorobium species [PMID 9468332], and have been reported in several types of fungi [PMID 7899493, 21852350].

About This Pathway

Tetrahydrobiopterin is formed de novo from GTP via a sequence of three enzymatic steps. The pathway involves two intermediates, 7,8-dihydroneopterin 3'-triphosphate and 6-pyruvoyl tetrahydropterin, which have been isolated, although they are rather unstable. The three enzymes of the pathway, GTP cyclohydrolase, 6-pyruvoyl tetrahydrobiopterin synthase and sepiapterin reductase, are required and sufficient. Another variant of the pathway that involves a fourth enzyme may exists in some tissues, as described in tetrahydrobiopterin biosynthesis II.

In mammals the sepiapterin reductase enzyme produces L-erythro-5,6,7,8-tetrahydrobiopterin, as described here. In the bacterium Chlorobaculum tepidum the enzyme produces L-threo-5,6,7,8-tetrahydrobiopterin (see tetrahydrobiopterin biosynthesis III) [PMID 10333495].

Reactions in order:
1. GTP + H2O => H+ + formate + 7,8-dihydroneopterin 3'-triphosphate (EC 3.5.4.16; GTP-CYCLOHYDRO-I-RXN)
2. 7,8-dihydroneopterin 3'-triphosphate => (6R)-6-pyruvoyl-5,6,7,8-tetrahydropterin + triphosphate + H+ (EC 4.2.3.12; 4.2.3.12-RXN)
3. (6R)-6-pyruvoyl-5,6,7,8-tetrahydropterin + 2 NADPH + 2 H+ => (6R)-L-erythro-5,6,7,8-tetrahydrobiopterin + 2 NADP+ (EC 1.1.1.153; RXN-8853)

Genes (3): Pts, Gch1, Spr
